Possible Homo sapiens genes, matched automatically to the figure's text: STH, MB, CP

Caption: The cytochrome oxidase activity data from the lesioned hemispheres were applied to an anatomical network model of motor control, and patterns of functional connectivity were determined based on interregional metabolic activity correlations. The vehicle-injected control group was used as a reference for functional connectivity in the network of interest. The striatal damage induced by rotenone (Rot) resulted in a general functional disconnection (thinner arrows) in the basal ganglia-thalamocortical motor loop, with a pattern characterized by 1) decoupling between the subthalamic nucleus (STh) and the substantia nigra reticulata (SNr), 2) decoupling between thalamic regions (VA/VL) and the secondary motor cortex (M2), 3) decoupling between M2 and the striatum (CPu), and 4) emergence of a strong functional correlation between CPu and SNr (i.e. descending striatonigral pathway). MB co-treated subjects (Rot/MB) showed strengthening of functional influences in the indirect striatal, thalamocortical and corticostriatal pathways compared to Rot, a pattern suggestive of MB-induced network normalization that was similar to control. Arrow direction is given by the anatomical connectivity model and arrow thicknesses represent the magnitude of the interregional correlation coefficients (r) (i.e. an index of the degree of functional coupling). Thicker lines represent higher functional coupling, whereas thinner lines represent lower coupling. Solid arrows represent positive (+r), whereas segmented arrows represent negative (−r) interregional metabolic activity correlations. * = significant difference from control. • = significant difference from Rot group.
Paper: STRIATAL NEUROPROTECTION WITH METHYLENE BLUE. Julio C. Rojas, et al. Neuroscience. ;163(3):877-889. PMC2765788, F6
Pathway figure: STRIATAL NEUROPROTECTION WITH METHYLENE BLUE
